# Tacrine Drug Metabolism Action Pathway (PW144508)

Organism: Homo sapiens
Category: Drug Action

## Compounds and other labels in the diagram
Tacrine